MNXR115703: 2-aminobenzoyl-CoA monooxygenase/reductase

Reaction: anthraniloyl-CoA + 2 NAD(P)H + O2 = 2 NAD(P) + 2-amino-5-oxocyclohex-1-enecarbonyl-CoA + H2O
Not balanced or not checked.
Compounds:
- anthraniloyl-CoA (MNXM1182; chebi:57331), C28H37N8O17P3S, charge -4, SMILES CC(C)(COP(=O)([O-])OP(=O)([O-])OC[C@H]1O[C@@H](N2C=NC3=C2N=CN=C3N)[C@H](O)[C@@H]1OP(=O)([O-])[O-])[C@@H](O)C(=O)NCCC(=O)NCCSC(=O)C1=CC=CC=C1N
- NAD(P)H (MNXM162231; metacycM:NADH-P-OR-NOP), C21H26N7O14P2*, charge -2, SMILES [*]O[C@@H]1[C@H](O)[C@@H](COP(=O)([O-])OP(=O)([O-])OC[C@H]2O[C@@H](N3C=CCC(C(N)=O)=C3)[C@H](O)[C@@H]2O)O[C@H]1N1C=NC2=C1N=CN=C2N
- O2 (MNXM735438; chebi:15379), O2, charge 0, SMILES O=O
- NAD(P) (MNXM137; metacycM:NAD-P-OR-NOP), C21H25N7O14P2*, charge -1, SMILES [*]O[C@@H]1[C@H](O)[C@@H](COP(=O)([O-])OP(=O)([O-])OC[C@H]2O[C@@H]([N+]3=CC=CC(C(N)=O)=C3)[C@H](O)[C@@H]2O)O[C@H]1N1C=NC2=C(N)N=CN=C21
- 2-amino-5-oxocyclohex-1-enecarbonyl-CoA (MNXM732203; chebi:58410), C28H39N8O18P3S, charge -4, SMILES CC(C)(COP(=O)([O-])OP(=O)([O-])OC[C@H]1O[C@@H](N2C=NC3=C2N=CN=C3N)[C@H](O)[C@@H]1OP(=O)([O-])[O-])[C@@H](O)C(=O)NCCC(=O)NCCSC(=O)C1=C(N)CCC(=O)C1
- H2O (WATER; mnx:WATER), H2O, charge 0, SMILES [H]O[H]
EC numbers: 1.14.13.40 (anthraniloyl-CoA monooxygenase)

The same reaction in each source database:
- MetaCyc ANTHRANILOYL-COA-MONOOXYGENASE-RXN: anthraniloyl-CoA + dioxygen + 2 NAD(P)H + 2 H+ => 2-amino-5-oxocyclohex-1-enecarboxyl-CoA + H2O + 2 NAD(P)+
- ModelSEED rxn19169 (2-aminobenzoyl-CoA monooxygenase/reductase; 2-aminobenzoyl-CoA,NAD(P)H:oxygen oxidoreductase (de-aromatizing); ANTHRANILOYL-COA-MONOOXYGENASE-RXN.c; anthraniloyl coenzyme A reductase; anthraniloyl-CoA monooxygenase): O2 + 2 H+ + Anthranilyl-CoA + 2 NADH-P-OR-NOP = H2O + 2-Amino-5-oxo-cyclohex-1-enecarboxy-CoA + 2 NAD-P-OR-NOP
